# Vanillylamine + 8-Methyl-6-nonenoic acid <=> Capsaicin
KEGG reaction R09091

Equation:
Vanillylamine + 8-Methyl-6-nonenoic acid <=> Capsaicin

Substrate-product pairs:
* Capsaicin / 8-Methyl-6-nonenoic acid (RC00090)
* Capsaicin / Vanillylamine (RC00096)

Pathways:
* Phenylalanine metabolism (map00360)
* Metabolic pathways (map01100)
* Biosynthesis of secondary metabolites (map01110)

Modules:
* Capsaicin biosynthesis, L-Phenylalanine => Capsaicin (M00350)

Comment:
* incomplete reaction
